Thiamine diphosphate biosynthesis in Thermotoga sp. (strain RQ2)

Class: Cofactor biosynthesis

Member: Phosphomethylpyrimidine synthase, gene thiC (TRQ2_0139), UniProt B1LCP2, EC 4.1.99.17
  5-amino-1-(5-phospho-beta-D-ribosyl)imidazole + S-adenosyl-L-methionine = 4-amino-2-methyl-5-(phosphooxymethyl)pyrimidine + CO + 5'-deoxyadenosine + formate + L-methionine + 3 H(+) [RHEA:24840]
  Cofactors: [4Fe-4S] cluster
  Function: Catalyzes the synthesis of the hydroxymethylpyrimidine phosphate (HMP-P) moiety of thiamine from aminoimidazole ribotide (AIR) in a radical S-adenosyl-L-methionine (SAM)-dependent reaction.
  Evidence for the pathway: by sequence model
